cortisone + NADPH + H(+) = 20beta-dihydrocortisone + NADP(+)
Rhea reaction RHEA:68620

Participants:
- cortisone: CHEBI:16962; formula C21H28O5, charge 0; SMILES C[C@]12CCC(=O)C=C1CC[C@@H]1[C@@H]2C(=O)C[C@@]2(C)[C@H]1CC[C@]2(O)C(=O)CO
- NADPH [NADPH(4−)]: CHEBI:57783; formula C21H26N7O17P3, charge -4; SMILES NC(=O)C1=CN([C@@H]2O[C@H](COP(=O)([O-])OP(=O)([O-])OC[C@H]3O[C@@H](n4cnc5c(N)ncnc54)[C@H](OP(=O)([O-])[O-])[C@@H]3O)[C@@H](O)[C@H]2O)C=CC1
- H(+) [hydron]: CHEBI:15378; formula H, charge 1; SMILES [H+]
- 20beta-dihydrocortisone [20β-hydroxycortisone]: CHEBI:178084; formula C21H30O5, charge 0; SMILES C[C@]12CCC(=O)C=C1CC[C@@H]1[C@@H]2C(=O)C[C@@]2(C)[C@H]1CC[C@]2(O)[C@H](O)CO
- NADP(+) [NADP(3−)]: CHEBI:58349; formula C21H25N7O17P3, charge -3; SMILES NC(=O)c1ccc[n+]([C@@H]2O[C@H](COP(=O)([O-])OP(=O)([O-])OC[C@H]3O[C@@H](n4cnc5c(N)ncnc54)[C@H](OP(=O)([O-])[O-])[C@@H]3O)[C@@H](O)[C@H]2O)c1
Reaction SMILES (left to right): [H][C@@]12CC[C@](O)(C(=O)CO)[C@@]1(C)CC(=O)[C@@]1([H])[C@@]2([H])CCC2=CC(=O)CC[C@@]21C.NC(=O)C1=CN([C@@H]2O[C@H](COP(=O)([O-])OP(=O)([O-])OC[C@H]3O[C@@H](N4C=NC5=C4N=CN=C5N)[C@H](OP(=O)([O-])[O-])[C@@H]3O)[C@@H](O)[C@H]2O)C=CC1.[H+]>>[H][C@@]12CC[C@](O)([C@H](O)CO)[C@@]1(C)CC(=O)[C@@]1([H])[C@@]2([H])CCC2=CC(=O)CC[C@@]21C.NC(=O)C1=CC=C[N+]([C@@H]2O[C@H](COP(=O)([O-])OP(=O)([O-])OC[C@H]3O[C@@H](N4C=NC5=C4N=CN=C5N)[C@H](OP(=O)([O-])[O-])[C@@H]3O)[C@@H](O)[C@H]2O)=C1
Status: approved, chemically balanced.

Literature: PMID:28457967
